MGA1 (SGD:S000003481)
GO-CAM causal activity model. Organism: Saccharomyces cerevisiae S288C.

Annotated activities:
- MGA1 acts in pseudohyphal growth [PMID 9832522]
- MGA1 has no recorded molecular function [GO_REF:0000015]
Other statements:
- MGA1 (located in chromatin) [PMID 16449570]